Organism: Homo sapiens

Regulation collected from pathway and interaction resources:
1. AR (Androgen receptor) regulates transcription of [this gene product] [HTRIdb; PMID 20610535]
2. FOXP3 (Forkhead box protein P3) regulates transcription of [this gene product] [HTRIdb; PMID 20554955]

Intercellular roles and location: ecm, secreted

Target: C17orf67
Identifier: Q0P5P2
Protein name: Uncharacterized protein C17orf67